Pathway: glycogen metabolism
Organism: Rattus norvegicus (Rat)

Class: Glycan biosynthesis

Member: Phosphorylase b kinase regulatory subunit alpha, skeletal muscle isoform, gene Phka1, UniProt Q64649
  Regulation: By phosphorylation of various serine residues and by calcium.
  Location: Cell membrane; Lipid-anchor; Cytoplasmic side
  Function: Phosphorylase b kinase catalyzes the phosphorylation of serine in certain substrates, including troponin I. The alpha chain may bind calmodulin.
